A model for IL-23 assembly control in the cell
The molecular basis of chaperone-mediated interleukin 23 assembly control. Susanne Meier, et al. Nat Commun. 2019;10:4121. PMC6739322, F5

A model for IL-23 assembly control in the cell. Incomplete folding of IL-23αwt is recognized by chaperones along the secretory pathway. IL-23α is incompletely structured in isolation, in particular the first out of its four helices, and can be recognized by BiP during early biogenesis steps within the ER. ERp44, a member of the PDI-family, supports BiP function by retrieving IL-23α from the ERGIC compartment to the ER, thus acting downstream of BiP. BiP and ERp44 act together, to maintain assembly competency of IL-23α. Upon assembly with IL-12β, IL-23α completes folding of its first helix, which inhibits chaperone interaction and results in secretion of the heterodimeric IL-23 complex, connected by a disulfide bond. If IL-23α does not assemble properly, it is targeted for ER-associated degradation (ERAD). ERAD is slowed down by the presence of free cysteines in IL-23α, thus most likely by chaperone binding. Stabilization of the first helix renders IL-23α insensitive to chaperone interaction and allows independent folding and secretion. Despite independent secretion, IL-23αopt is still able to interact with IL-12β. IL-23 induces strong signaling upon receptor binding, whereas IL-23αopt shows weak receptor activation. Loops within the structure of IL-23α are indicated as dashed lines
